Organism: Plasmodium falciparum 3D7
Source: Malaria Parasite Metabolic Pathways (MPMP)

Proteins in the map:
- acyl carrier protein, mitochondrial: PF3D7_1208300
- Atm1: PF3D7_1352100 (ABC transporter B family member 6, putative, ABCB6)
- CDGSH: PF3D7_0302700 (CDGSH iron-sulfur domain-containing protein, putative); PF3D7_0416700 (CDGSH iron-sulfur domain-containing protein, putative)
- CDGSH: PF3D7_1022900 (COX13 CDGSH iron-sulfur domain-containing protein, putative)
- Chap ADP: PF3D7_1324500 (DEAD box helicase, putative)
- Cysteine desulfurase: PF3D7_0716600 (cysteine desulfurase)
- Cysteine desulfurase: PF3D7_0727200 (cysteine desulfurase ISCS)
- Cysteine desulfurase: PF3D7_1311000 (protein ISD11, putative)
- cytosolic iron-sulfur protein assembly protein 1: PF3D7_1209400 (cytosolic iron-sulfur protein assembly protein 1, putative)
- Dre2-like protein: PF3D7_0824600 (Fe-S cluster assembly protein DRE2, putative)
- Ferredoxin-NADP+ reductase: PF3D7_0720400 (ferrodoxin reductase-like protein)
- Ferredoxin-NADP+ reductase: PF3D7_1139700 (adrenodoxin reductase, putative)
- Glutaredoxine: PF3D7_0304500 (1-cys-glutaredoxin-like protein-1)
- GRPE: PF3D7_1124700 (GrpE protein homolog, mitochondrial, putative)
- HSP20: PF3D7_0816500 (small heat shock protein HSP20, putative)
- HSP20: PF3D7_0920100 (chaperone, putative)
- HSP70: PF3D7_0818900 (PfHsp70-1)
- HSP70: PF3D7_1134000 (PfHsp70-3)
- ISCA: PF3D7_0207200 (iron-sulfur assembly protein, putative); PF3D7_0322500 (iron-sulfur assembly protein, putative)
- ISCX: PF3D7_1361600 (Fe-S assembly protein iscx, putative)
- ISU: PF3D7_1454500 (iron-sulfur cluster assembly protein ISCU)
- MMS19: PF3D7_0505000 (mms19-like protein, putative)
- Mrs3/4: PF3D7_0905200 (mitochondrial carrier protein, putative)
- NFU: PF3D7_0930900 (NifU-like protein, putative)
- NiFU: PF3D7_0921400 (NifU-like scaffold protein)
- NTPase: PF3D7_1128500 (Fe-S cluster assembly factor hcf101, putative)
- NTPase with ISC domain: PF3D7_0910800 (cytosolic Fe-S cluster assembly factor NBP35, putative)
- Reduced ferredoxin: PF3D7_1214600 (adrenodoxin-type ferredoxin, putative)
- Reduced ferredoxin: PF3D7_1318100 (ferredoxin, putative)
- SUFA: PF3D7_0522700 (iron-sulfur cluster assembly protein SUFA)
- SUFC: PF3D7_1413500 (ABC transporter I family member 1 FeS assembly ATPase SufC)
- SUFD: PF3D7_1103400 (sulfur cluster assembly protein SufD)
- SufE: PF3D7_0206100 (cysteine desulfuration protein SufE)
- sulfhydryl oxidase: PF3D7_1242000 (sulfhydryl oxidase, putative)
- Thiol oxidase; Erv1: PF3D7_0110200 (FAD-linked sulfhydryl oxidase ERV1, putative)

The pathway described above is: Mechanism of Fe–S-protein biogenesis

Category: Physiology > Mitochondrial functions
